FH (Homo sapiens): relations recorded in Comparative Toxicogenomics Database
This database curates links between chemicals and genes. Its gene-to-gene pairs are inferred by rule, often only because both genes are linked to the same chemical, so the cited papers may not show a direct effect.

FH has its expression controlled by FGF2 [PMID 37664457]; INS [PMID 28628672]; NAT10 [PMID 35877022]; NOG [PMID 27188386].
FH is affected by (-)-demecolcine [PMID 23649840]; 3-isobutyl-1-methyl-7H-xanthine [PMID 28628672]; 4,4'-sulfonyldiphenol [PMID 31121516, 34186270]; Aluminum [PMID 16906525]; Arsenic Trioxide [PMID 22521957]; Bisphenol B [PMID 34186270]; Copper [PMID 30911355]; Gold [PMID 28433809]; Macrosphelide A; Nor-9-carboxy-delta9-THC [PMID 30521419]; Resveratrol [PMID 23557933]; aflatoxin B1 [PMID 27153756]; all-trans-retinoic acid [PMID 21934132]; atrazine [PMID 22378314]; bisphenol A [PMID 29275510, 31675489, 32145629, 34186270, 34947998, 37567409]; bisphenol F [PMID 28628672, 31121516, 34186270]; chelator [PMID 30911355]; cisplatin [PMID 30871063]; cobalt dichloride [PMID 19320972]; copper(II) sulfate [PMID 19549813]; coumestrol [PMID 19167446]; cyclosporin A [PMID 20106945, 25562108]; decabromodiphenyl ether [PMID 31675489]; dexamethasone [PMID 28628672]; dicrotophos [PMID 28302478].
FH is affected by dorsomorphin [PMID 27188386]; doxorubicin [PMID 29803840]; ethyl methanesulfonate [PMID 23649840]; formaldehyde [PMID 23649840]; hydrogen peroxide [PMID 20044591]; indometacin [PMID 28628672]; isotretinoin [PMID 20436886]; ivermectin [PMID 32959892]; lead(0) [PMID 19921347]; methylmercury chloride [PMID 28001369]; ouabain [PMID 17268060]; paracetamol [PMID 29067470]; phenobarbital [PMID 19159669]; pinosylvin [PMID 23333577]; poly(ethylene imine) [PMID 28433809]; progesterone [PMID 18037150]; quercetin [PMID 17292933]; ribonucleotide; sodium arsenite [PMID 17879257]; sunitinib [PMID 31533062]; tert-butyl hydroperoxide [PMID 15336504]; thapsigargin [PMID 22378314]; trichostatin A [PMID 26272509, 27188386]; valproic acid [PMID 23179753, 24935251, 25979313, 26272509, 27188386, 29154799]; vorinostat [PMID 27188386].